L-arginine biosynthesis in Gemmatimonas aurantiaca (strain DSM 14586 / JCM 11422 / NBRC 100505 / T-27)

Class: Amino-acid biosynthesis

Sub-pathway: carbamoyl phosphate from bicarbonate
Step 1 of 1: Carbamoyl phosphate synthase large chain, gene carB (GAU_1968), UniProt C1A4I5, EC 6.3.4.16, 6.3.5.5
  hydrogencarbonate + L-glutamine + 2 ATP + H2O = carbamoyl phosphate + L-glutamate + 2 ADP + phosphate + 2 H(+) [RHEA:18633]
  hydrogencarbonate + NH4(+) + 2 ATP = carbamoyl phosphate + 2 ADP + phosphate + 2 H(+) [RHEA:18029]
  Cofactors: Mg(2+), Mn(2+)
  Function: Large subunit of the glutamine-dependent carbamoyl phosphate synthetase (CPSase). CPSase catalyzes the formation of carbamoyl phosphate from the ammonia moiety of glutamine, carbonate, and phosphate donated by ATP, constituting the first step of 2 biosynthetic pathways, one leading to arginine and/or urea and the other to pyrimidine nucleotides. The large subunit (synthetase) binds the substrates ammonia (free or transferred from glutamine from the small subunit), hydrogencarbonate and ATP and carries out an ATP-coupled ligase reaction, activating hydrogencarbonate by forming carboxy phosphate which reacts with ammonia to form carbamoyl phosphate.
  Evidence for the pathway: by sequence model

Sub-pathway: L-arginine from L-ornithine and carbamoyl phosphate
Step 2 of 3: Argininosuccinate synthase, gene argG (GAU_0110), UniProt C1A3S5, EC 6.3.4.5
  L-citrulline + L-aspartate + ATP = 2-(N(omega)-L-arginino)succinate + AMP + diphosphate + H(+) [RHEA:10932]
  Location: Cytoplasm
  Evidence for the pathway: by sequence model
